# UDP glucuronosyltransferase family 1 member A1
Class: enzyme
Family: UDP glucuronosyltransferases (UGT)
Genes: human UGT1A1; mouse Ugt1a1; rat Ugt1a1

Ligands:
Approved drug: ritonavir (inhibitor, inhibition, non-selective; pIC50 5.8; human; Both inhibitor and substrate; PMID 21030469)